kanosamine biosynthesis II

Organism: Bacillus subtilis 168
Source: BsubCyc 2.6

Reactions in order:
1. D-glucopyranose 6-phosphate + NAD+ => 3-dehydro-D-glucose 6-phosphate + NADH + H+ (EC 1.1.1.361; RXN8J2-136)
   enzyme: glucose-6-phosphate 3-dehydrogenase, encoded by ntdC (BSU10530); evidence: experimental, PMID 23586652. Note: Glucose and inositol are weak substrates. The enzyme shows high specificity for NAD+ over NADP+ [PMID 23586652].
2. 3-dehydro-D-glucose 6-phosphate + L-glutamate <=> D-kanosamine 6-phosphate + 2-oxoglutarate (EC 2.6.1.104; RXN8J2-137)
   enzyme: 3-oxo-glucose-6-phosphate:glutamate aminotransferase, encoded by ntdA (BSU10550); evidence: experimental, PMID 23586652
3. D-kanosamine 6-phosphate + H2O => kanosamine + phosphate (EC 3.1.3.92; RXN8J2-138)
   enzyme: kanosamine-6-phosphate phosphatase, encoded by ntdB (BSU10540); evidence: experimental, PMID 23586652. Note: Glucose-6-phosphate is not a substrate; a trace amount of activity (<1%) was observed with glucosamine-6-phosphate [PMID 23586652].

Genes (3): ntdC, ntdA, ntdB

Identifier: PWY8J2-22
Pathway class: Kanosamine Biosynthesis
Evidence: computational, experimental
References: PMID 23586652

Summary:
Kanosamine (3-amino-3-deoxy-D-glucose) is an antibiotic known to be produced by Bacillus cereus [PMID 8702302] and other bacteria [PMID 3569498, 7429991]. 

Bacillus subtilis encodes three gene products, NtdC, NtdA and NtdB, that were thought to be involved in the biosynthesis of 3,3'-neotrehalosadiamine (NTD), an unusual nonreducing disaccharide. Vetter et al. ([PMID 23586652]) have now shown that these enzymes in fact synthesize kanosamine via a novel pathway. In an NAD-dependent reaction, glucose-6-phosphate 3-dehydrogenase dehydrogenates D-glucose-6-phosphate at the 3 position to form 3-dehydro-D-glucose 6-phosphate. 3-oxo-glucose-6-phosphate:glutamate aminotransferase subsequently transfers the amine group of L-glutamate to this keto group, forming D-kanosamine 6-phosphate, and kanosamine-6-phosphate phosphatase hydrolyzes the 6-phosphate group to produce kanosamine.
